L-proline biosynthesis in Deinococcus geothermalis (strain DSM 11300 / CIP 105573 / AG-3a)

Class: Amino-acid biosynthesis

Sub-pathway: L-glutamate 5-semialdehyde from L-glutamate
Step 1 of 2: Glutamate 5-kinase, gene proB (Dgeo_0992), UniProt Q1IZP2, EC 2.7.2.11
  L-glutamate + ATP = L-glutamyl 5-phosphate + ADP [RHEA:14877]
  Location: Cytoplasm
  Function: Catalyzes the transfer of a phosphate group to glutamate to form L-glutamate 5-phosphate.
  Evidence for the pathway: by sequence model
Step 2 of 2: Gamma-glutamyl phosphate reductase, gene proA (Dgeo_0993), UniProt Q1IZP1, EC 1.2.1.41
  L-glutamate 5-semialdehyde + phosphate + NADP(+) = L-glutamyl 5-phosphate + NADPH + H(+) [RHEA:19541]
  Location: Cytoplasm
  Function: Catalyzes the NADPH-dependent reduction of L-glutamate 5-phosphate into L-glutamate 5-semialdehyde and phosphate. The product spontaneously undergoes cyclization to form 1-pyrroline-5-carboxylate.
  Evidence for the pathway: by sequence model
